EC 3.2.2.9: adenosylhomocysteine nucleosidase (BRENDA) (part 4 of 4)
Reaction: S-adenosyl-L-homocysteine + H2O = S-(5-deoxy-D-ribos-5-yl)-L-homocysteine + adenine

Protein in Vibrio cholerae: mtnN (Q9KPI8) [Silva 2015]; mtnN (A5F5R2) [Thomas 2015]
Substrates and products in Vibrio cholerae: S-adenosyl-L-homocysteine + H2O -> S-(5-deoxy-D-ribos-5-yl)-L-homocysteine + adenine [Thomas 2015]
Inhibitors (-) in Vibrio cholerae: (3R,4S)-1-[(4-amino-5H-pyrrolo[3,2-d]pyrimidin-7-yl)methyl]-4-[(butylsulfanyl)methyl]pyrrolidin-3-ol [Thomas 2015]
KM in Vibrio cholerae: 0.000061 mM for S-adenosyl-L-homocysteine (wild-type, pH 7.7, temperature not specified in the publication) [Thomas 2015]; 0.000202 mM for S-adenosyl-L-homocysteine (mutant A113P/V153I, pH 7.7, temperature not specified in the publication) [Thomas 2015]; 0.000262 mM for S-adenosyl-L-homocysteine (mutant A113P, pH 7.7, temperature not specified in the publication) [Thomas 2015]; 0.00043 mM for S-adenosyl-L-homocysteine (mutant V153I, pH 7.7, temperature not specified in the publication) [Thomas 2015]
kcat in Vibrio cholerae: 0.0079 s-1 for S-adenosyl-L-homocysteine (mutant V153I, pH 7.7, temperature not specified in the publication) [Thomas 2015]; 0.17 s-1 for S-adenosyl-L-homocysteine (mutant A113P, pH 7.7, temperature not specified in the publication) [Thomas 2015]; 0.18 s-1 for S-adenosyl-L-homocysteine (wild-type, pH 7.7, temperature not specified in the publication) [Thomas 2015]; 0.4 s-1 for S-adenosyl-L-homocysteine (mutant A113P/V153I, pH 7.7, temperature not specified in the publication) [Thomas 2015]
kcat/KM in Vibrio cholerae: 18 mM-1 s-1 for S-adenosyl-L-homocysteine (mutant V153I, pH 7.7, temperature not specified in the publication) [Thomas 2015]; 400 mM-1 s-1 for S-adenosyl-L-homocysteine (mutant A113P/V153I, pH 7.7, temperature not specified in the publication) [Thomas 2015]; 700 mM-1 s-1 for S-adenosyl-L-homocysteine (mutant A113P, pH 7.7, temperature not specified in the publication) [Thomas 2015]; 3000 mM-1 s-1 for S-adenosyl-L-homocysteine (wild-type, pH 7.7, temperature not specified in the publication) [Thomas 2015]
Function in Vibrio cholerae: physiological function (MtnN is not required for the development of a mature biofilm. Deletion of MtnN encoding methylthioadenosine/S-adenosylhomocysteine nucleosidase does not prevent biofilm development. Two independent mtnN mutants exhibit diminished growth rate and motility in swarm agar plates) [Silva 2015]
Variants in Vibrio cholerae: A113P (mutation of Vibrio cholera MTAN catalytic site residue to match those of Escherichia coli MTAN, about 4fold decrease in catalytic efficiency) [Thomas 2015]; A113P/V153I (mutation of Vibrio cholera MTAN catalytic site residues to match those of Escherichia coli MTAN. In the Val153Ile mutant or double mutants, transition-state analogue binding at one site causes complete inhibition. Amino acid, Val153, alters the catalytic site cooperativity in MTAN) [Thomas 2015]; V153I (mutatition of Vibrio cholera MTAN catalytic site residues to match those of Escherichia coli MTAN. In the Val153Ile mutant or double mutants, transition-state analogue binding at one site causes complete inhibition. Amino acid, Val153, alters the catalytic site cooperativity in MTAN) [Thomas 2015]
Crystal structure in Vibrio cholerae: in complex with transition state analogues [Thomas 2015]
Names used in Vibrio cholerae: MtnN [Silva 2015]; MTAN [Thomas 2015]

Protein in Streptococcus pneumoniae: bifunctional 5'-methylthioadenosine/S-adenosylhomocysteine nucleosidase [Singh 2006]
Substrates and products in Streptococcus pneumoniae: 5'-methylthioadenosine + H2O -> 5-methylthio-D-ribose + adenine [Singh 2006]; no substrate: adenosine, inosine [Singh 2006]; S-adenosyl-L-homocysteine + H2O -> adenine + S-ribosyl-L-homocysteine [Singh 2006]
Inhibitors (-) in Streptococcus pneumoniae: 4-chlorophenylthio-4'-deaza-1'-aza-2'-deoxy-1'-(9-methylene)-immucillin-A [Singh 2006]; ethylthio-immucillin-A [Singh 2006]; methylthio-4'-deaza-1'-aza-2'-deoxy-1'-(9-methylene)-immucillin-A [Singh 2006]; methylthio-immucillin-A (weak) [Singh 2006]; p-tolylthio-immucillin-A [Singh 2006]; phenylthio-immucillin-A [Singh 2006]
Ki in Streptococcus pneumoniae: 0.00000036 mM for 4-chlorophenylthio-4'-deaza-1'-aza-2'-deoxy-1'-(9-methylene)-immucillin-A (pH 7.5, 25°C) [Singh 2006]; 0.000024 mM for methylthio-4'-deaza-1'-aza-2'-deoxy-1'-(9-methylene)-immucillin-A (pH 7.5, 25°C) [Singh 2006]; 0.00004 mM for ethylthio-immucillin-A (pH 7.5, 25°C) [Singh 2006]; 0.00006 mM for p-tolylthio-immucillin-A (pH 7.5, 25°C) [Singh 2006]; 0.000335 mM for phenylthio-immucillin-A (pH 7.5, 25°C) [Singh 2006]; 0.001 mM for methylthio-immucillin-A (pH 7.5, 25°C) [Singh 2006]
KM in Streptococcus pneumoniae: 0.013 mM for S-adenosyl-L-homocysteine (pH 7.5, 25°C) [Singh 2006]; 0.023 mM for 5'-methylthioadenosine (pH 7.5, 25°C) [Singh 2006]
kcat in Streptococcus pneumoniae: 0.25 s-1 for 5'-methylthioadenosine (pH 7.5, 25°C) [Singh 2006]; 0.37 s-1 for S-adenosyl-L-homocysteine (pH 7.5, 25°C) [Singh 2006]
Crystal structure in Streptococcus pneumoniae: enzyme in complex with transition state analogue methylthio-4'-deaza-1'-aza-2'-deoxy-1'-(9-methylene)-immucillin-A. Enzyme forms a dimer with the methylthio group in a flexible hydrophobic pocket [Singh 2006]
Cloning in Streptococcus pneumoniae: expression in Escherichia coli [Singh 2006]

Protein in Campylobacter jejuni: pfs (Q0PC20) [Li 2011]
Natural substrates and products in Campylobacter jejuni: 5'-methylthioadenosine + H2O -> 5-methylthio-D-ribose + adenine [Li 2011]; S-adenosyl-L-homocysteine + H2O -> S-(5-deoxy-D-ribos-5-yl)-L-homocysteine + adenine [Li 2011]
Substrates and products in Campylobacter jejuni: 6-amino-6-deoxyfutalosine + H2O -> dehypoxanthine futalosine + adenine [Li 2011]
KM in Campylobacter jejuni: 0.00093 mM for 5'-methylthioadenosine (in 50 mM potassium phosphate buffer, pH 7.0, at 25°C) [Li 2011]; 0.00103 mM for 6-amino-6-deoxyfutalosine (in 50 mM potassium phosphate buffer, pH 7.0, at 25°C) [Li 2011]
kcat in Campylobacter jejuni: 0.53 s-1 for 6-amino-6-deoxyfutalosine (in 50 mM potassium phosphate buffer, pH 7.0, at 25°C) [Li 2011]; 2.7 s-1 for 5'-methylthioadenosine (in 50 mM potassium phosphate buffer, pH 7.0, at 25°C) [Li 2011]
Function in Campylobacter jejuni: physiological function (the enzyme plays key roles in S-adenosylmethionine recycling, the biosynthesis of autoinducer molecules, and the biosynthesis of menaquinone) [Li 2011]
Cloning in Campylobacter jejuni: expressed in Escherichia coli BL21(DE3) cells [Li 2011]
Purification in Campylobacter jejuni: Ni-Sepharose column chromatography [Li 2011]
Names used in Campylobacter jejuni: 5'-methylthioadenosine nucleosidase [Li 2011]; Cj0117 [Li 2011]; MTAN [Li 2011]

Protein in Klebsiella pneumoniae: gram-negative pathogen, clinical isolate [Cornell 1996a]; studied in [Cornell 1998]
Natural substrates and products in Klebsiella pneumoniae: 5'-methylthioadenosine + H2O -> ? [Cornell 1996a, Cornell 1998]; S-adenosyl-L-homocysteine + H2O -> ? [Cornell 1996a, Cornell 1998]
Substrates and products in Klebsiella pneumoniae: 5'-methylthioadenosine + H2O -> 5-methylthio-D-ribose + adenine [Cornell 1996a, Cornell 1998]; S-adenosyl-L-homocysteine + H2O -> adenine + S-ribosyl-L-homocysteine [Cornell 1996a, Cornell 1998]
KM in Klebsiella pneumoniae: 0.0087 mM for 5'-methylthioadenosine [Cornell 1996a]
Subunits in Klebsiella pneumoniae: monomer (1 * 26500, SDS-PAGE) [Cornell 1996a]
Molecular weight in Klebsiella pneumoniae: 24000 Da (estimation from pfs gene product) [Cornell 1996a]; 26500 Da (SDS-PAGE) [Cornell 1996a]
Application in Klebsiella pneumoniae: medicine (potential target for chemotherapeutic intervention, nucleoside analogues which inhibit the nucleosidase could kill invading microorganisms by perturbing methylation processes and polyamine levels) [Cornell 1996a, Cornell 1998]
Names used in Klebsiella pneumoniae: K. pneumoniae MTA/SAH nucleosidase [Cornell 1996a]

Protein in Burkholderia thailandensis: studied in [Gao 2013]
Substrates and products in Burkholderia thailandensis: S-adenosyl-L-homocysteine + H2O -> S-(5-deoxy-D-ribos-5-yl)-L-homocysteine + adenine (the catalytic efficiency of the enzyme for S-adenosyl-L-homocysteine is only 0.004% of the value for S-methyl-5'-thioadenosine) [Gao 2013]
KM in Burkholderia thailandensis: 0.058 mM for S-adenosyl-L-homocysteine (at pH 7.5 and 25°C) [Gao 2013]
kcat in Burkholderia thailandensis: 0.00021 s-1 for S-adenosyl-L-homocysteine (at pH 7.5 and 25°C) [Gao 2013]
kcat/KM in Burkholderia thailandensis: 36 mM-1 s-1 for S-adenosyl-L-homocysteine (at pH 7.5 and 25°C) [Gao 2013]
Subunits in Burkholderia thailandensis: x * 34000, SDS-PAGE [Gao 2013]
Molecular weight in Burkholderia thailandensis: 34000 Da (x * 34000, SDS-PAGE) [Gao 2013]
pH range in Burkholderia thailandensis: 5-8 [Gao 2013]
Temperature range in Burkholderia thailandensis: 25-37 °C [Gao 2013]
Cloning in Burkholderia thailandensis: expressed in Escherichia coli BL21(DE3) cells [Gao 2013]
Names used in Burkholderia thailandensis: 5'-methylthioadenosine/S-adenosylhomocysteine nucleosidase [Gao 2013]; MTAN [Gao 2013]

Protein in Klebsiella aerogenes: studied in [Walker 1975, Duerre 1971, Cornell 1996a]; NRRL No. 199 [Duerre 1962]
Natural substrates and products in Klebsiella aerogenes: 5'-methylthioadenosine + H2O -> ? [Walker 1975, Duerre 1962, Duerre 1971, Cornell 1996a]; S-adenosyl-L-homocysteine + H2O -> ? [Walker 1975, Duerre 1962, Duerre 1971, Cornell 1996a]
Substrates and products in Klebsiella aerogenes: 5'-methylthioadenosine + H2O -> 5-methylthio-D-ribose + adenine [Walker 1975, Duerre 1962, Duerre 1971, Cornell 1996a]; S-adenosyl-L-homocysteine + H2O -> adenine + S-ribosyl-L-homocysteine [Walker 1975, Duerre 1962, Duerre 1971, Cornell 1996a]; S-adenosylmethionine + H2O -> adenine + hypoxanthine + methylthioribose + homoserine lactone [Duerre 1962]
pH optimum in Klebsiella aerogenes: 5.5-7 [Walker 1975]

Protein in Escherichia coli B / ATCC 11303: studied in [Duerre 1962, Ferro 1976]
Natural substrates and products in Escherichia coli B / ATCC 11303: 5'-methylthioadenosine + H2O -> ? [Duerre 1962, Ferro 1976]; S-adenosyl-L-homocysteine + H2O -> ? [Duerre 1962]
Substrates and products in Escherichia coli B / ATCC 11303: 5'-methylthioadenosine + H2O -> 5-methylthio-D-ribose + adenine [Duerre 1962, Ferro 1976]; S-adenosyl-L-homocysteine + H2O -> adenine + S-ribosyl-L-homocysteine [Duerre 1962]; 5'-ethylthioadenosine + H2O -> adenine + 5-ethylthio-D-ribose (rate of 5'-methylthioadenosine hydrolysis taken as 100%, relative activity 118%) [Ferro 1976]; 5'-n-propylthioadenosine + H2O -> adenine + 5-n-propylthioribose (rate of 5'-methylthioadenosine hydrolysis taken as 100%, relative activity 106%) [Ferro 1976]; S-adenosyl-L-homocysteine + H2O -> adenine + S-ribosyl-L-homocysteine (rate of 5'-methylthioadenosine hydrolysis taken as 100%, relative activity 35%) [Ferro 1976]

Protein in Aeromonas hydrophila: studied in [Xu 2015]
Localisation in Aeromonas hydrophila: periplasm [Xu 2015]
Crystal structure in Aeromonas hydrophila: in complex with S-adenosyl-L-homocysteine, to 1.4 A resolution [Xu 2015]; to 1.4 A resolution, trigonal space group P3121 or P3221, with unit-cell parameters a = b = 102.6, c = 118.7 A [Xu 2015]
Cloning in Aeromonas hydrophila: expression in Escherichia coli [Xu 2015]
Purification in Aeromonas hydrophila: recombinant protein [Xu 2015]
Names used in Aeromonas hydrophila: Mtan-1 [Xu 2015]

Protein in Alcaligenes faecalis / Citrobacter freundii / Proteus vulgaris: studied in [Walker 1975]
Natural substrates and products in Alcaligenes faecalis / Citrobacter freundii / Proteus vulgaris: 5'-methylthioadenosine + H2O -> ? [Walker 1975]; S-adenosyl-L-homocysteine + H2O -> ? [Walker 1975]
Substrates and products in Alcaligenes faecalis / Citrobacter freundii / Proteus vulgaris: 5'-methylthioadenosine + H2O -> 5-methylthio-D-ribose + adenine [Walker 1975]; S-adenosyl-L-homocysteine + H2O -> adenine + S-ribosyl-L-homocysteine [Walker 1975]
pH optimum in Alcaligenes faecalis / Citrobacter freundii / Proteus vulgaris: 5.5-7 [Walker 1975]

Protein in Bacillus mycoides: var. cereus [Walker 1975]
Natural substrates and products in Bacillus mycoides: 5'-methylthioadenosine + H2O -> ? [Walker 1975]; S-adenosyl-L-homocysteine + H2O -> ? [Walker 1975]
Substrates and products in Bacillus mycoides: 5'-methylthioadenosine + H2O -> 5-methylthio-D-ribose + adenine [Walker 1975]; S-adenosyl-L-homocysteine + H2O -> adenine + S-ribosyl-L-homocysteine [Walker 1975]
pH optimum in Bacillus mycoides: 5.5-7 [Walker 1975]

Protein in Escherichia coli XL1-Blue: studied in [Cornell 1996b]
Natural substrates and products in Escherichia coli XL1-Blue: 5'-methylthioadenosine + H2O -> ? [Cornell 1996b]; S-adenosyl-L-homocysteine + H2O -> ? [Cornell 1996b]; S-adenosyl-L-homocysteine + H2O -> S-(5-deoxy-D-ribos-5-yl)-L-homocysteine + adenine [Cornell 1996b]
Substrates and products in Escherichia coli XL1-Blue: 5'-methylthioadenosine + H2O => 5-methylthio-D-ribose + adenine [Cornell 1996b]; S-adenosyl-L-homocysteine + H2O -> adenine + S-ribosyl-L-homocysteine [Cornell 1996b]

Protein in Escherichia coli W-ATCC 963: studied in [Walker 1975]
Natural substrates and products in Escherichia coli W-ATCC 963: 5'-methylthioadenosine + H2O -> ? [Walker 1975]; S-adenosyl-L-homocysteine + H2O -> ? [Walker 1975]
Substrates and products in Escherichia coli W-ATCC 963: 5'-methylthioadenosine + H2O -> 5-methylthio-D-ribose + adenine [Walker 1975]; S-adenosyl-L-homocysteine + H2O -> adenine + S-ribosyl-L-homocysteine [Walker 1975]

Protein in Rattus rattus: rat [Walker 1975, Ferro 1976]
Substrates and products in Rattus rattus: 5'-methylthioadenosine + H2O -> 5-methylthio-D-ribose + adenine [Ferro 1976]
KM in Rattus rattus: 0.3 mM for 5'-methylthioadenosine [Ferro 1976]
Source tissue in Rattus rattus: prostate gland ventral lobe [Ferro 1976]
Purification in Rattus rattus: 30-fold [Ferro 1976]

Protein in Salmonella enterica subsp. enterica serovar Typhimurium: studied in [Duerre 1962, Duerre 1971]
Natural substrates and products in Salmonella enterica subsp. enterica serovar Typhimurium: 5'-methylthioadenosine + H2O -> ? [Duerre 1962, Duerre 1971]; S-adenosyl-L-homocysteine + H2O -> ? [Duerre 1962, Duerre 1971]
Substrates and products in Salmonella enterica subsp. enterica serovar Typhimurium: 5'-methylthioadenosine + H2O -> 5-methylthio-D-ribose + adenine [Duerre 1962, Duerre 1971]; S-adenosyl-L-homocysteine + H2O -> adenine + S-ribosyl-L-homocysteine [Duerre 1962, Duerre 1971]

Protein in Aeromonas hydrophila subsp. hydrophila: mtnN-1 (A0KGU9) [Xu 2017]
Localisation in Aeromonas hydrophila subsp. hydrophila: periplasm [Xu 2017]
Variants in Aeromonas hydrophila subsp. hydrophila: W199A (mutation completely abolishes the enzyme activity) [Xu 2017]
Crystal structure in Aeromonas hydrophila subsp. hydrophila: structures of MtaN-1 in its apo form and in complex with substrates S-adenosyl-L-homocysteine, 5'-methylthioadenosine, and 5'-deoxyadenosine. MtaN-1 has an extension of the binding pocket and a tryptophan in the active site (Trp199) may play a major role in substrate binding [Xu 2017]
Names used in Aeromonas hydrophila subsp. hydrophila: Mtan-1 [Xu 2017]

Protein in Mycobacterium tuberculosis H37Rv: mtnN (P9WJM3) [Han 2017, Namanja-Magliano 2016]
Substrates and products in Mycobacterium tuberculosis H37Rv: 5'-deoxyadenosine + H2O -> 5-deoxy-D-ribose + adenine [Han 2017]; 5'-deoxyadenosine + H2O => 5-deoxy-D-ribose + adenine (preferred substrate) [Namanja-Magliano 2016]; 5'-methylthioadenosine + H2O => 5-methylthio-D-ribose + adenine [Namanja-Magliano 2016]; S-adenosyl-L-homocysteine + H2O => S-(5-deoxy-D-ribos-5-yl)-L-homocysteine + adenine [Namanja-Magliano 2016]

Protein in Micrococcus luteus: studied in [Walker 1975]
Natural substrates and products in Micrococcus luteus: S-adenosyl-L-homocysteine + H2O -> ? [Walker 1975]
Substrates and products in Micrococcus luteus: S-adenosyl-L-homocysteine + H2O -> adenine + S-ribosyl-L-homocysteine [Walker 1975]
pH optimum in Micrococcus luteus: 5.5-7 [Walker 1975]

Protein in Solanum lycopersicum: tomato, cv. Lukullus [Wasternack 1985]
Natural substrates and products in Solanum lycopersicum: 5'-methylthioadenosine + H2O -> ? [Wasternack 1985]
Substrates and products in Solanum lycopersicum: 5'-methylthioadenosine + H2O -> 5-methylthio-D-ribose + adenine [Wasternack 1985]
Localisation in Solanum lycopersicum: cytosol [Wasternack 1985]

Protein in Vibrio cholerae serotype O1 N16961: studied in [Gutierrez 2009]
Substrates and products in Vibrio cholerae serotype O1 N16961: 5'-methylthioadenosine + phosphate -> adenine + 5-methylthio-D-ribose 1-phosphate [Gutierrez 2009]; S-adenosyl-L-homocysteine + H2O -> adenine + S-ribosyl-L-homocysteine [Gutierrez 2009]; S-adenosylhomocysteine + ? -> ? [Gutierrez 2009]

Protein in Campylobacter jejuni NCTC 11168: pfs (Q0PC20) [Li 2011]
Natural substrates and products in Campylobacter jejuni NCTC 11168: 5'-methylthioadenosine + H2O -> 5-methylthio-D-ribose + adenine [Li 2011]; S-adenosyl-L-homocysteine + H2O -> S-(5-deoxy-D-ribos-5-yl)-L-homocysteine + adenine [Li 2011]
Substrates and products in Campylobacter jejuni NCTC 11168: 6-amino-6-deoxyfutalosine + H2O -> dehypoxanthine futalosine + adenine [Li 2011]

Protein in Lupinus luteus: studied in [Cornell 1996a]
Substrates and products in Lupinus luteus: 5'-methylthioadenosine + H2O -> 5-methylthio-D-ribose + adenine [Cornell 1996a]
KM in Lupinus luteus: 0.0004 mM for 5'-methylthioadenosine [Cornell 1996a]

Protein in Staphylococcus aureus NCTC 8325: studied in [Bao 2013]
Natural substrates and products in Staphylococcus aureus NCTC 8325: S-adenosyl-L-homocysteine + H2O -> S-(5-deoxy-D-ribos-5-yl)-L-homocysteine + adenine [Bao 2013]

Protein in Vibrio cholerae ATCC 39541: mtnN (A5F5R2) [Thomas 2015]
Substrates and products in Vibrio cholerae ATCC 39541: S-adenosyl-L-homocysteine + H2O -> S-(5-deoxy-D-ribos-5-yl)-L-homocysteine + adenine [Thomas 2015]

Protein in Borreliella burgdorferi B31: studied in [Cluss 2004]

Natural substrates and products in Staphylococcus aureus RN4220: S-adenosyl-L-homocysteine + H2O -> S-(5-deoxy-D-ribos-5-yl)-L-homocysteine + adenine [Bao 2013]

Protein in Vibrio cholerae ATCC 39315: mtnN (Q9KPI8) [Silva 2015]

Protein in Aeromonas hydrophila subsp. hydrophila DSM 30187: mtnN-1 (A0KGU9) [Xu 2017]

References:
[Walker 1975] Walker, R.D.; Duerre, J.A. S-Adenosylhomocysteine metabolism in various species (1975), Can. J. Biochem., 53, 312-319.
[Duerre 1962] Duerre, J.A. A hydrolytic nucleosidase acting on S-adenosylhomocysteine and on 5'-methylthioadenosine (1962), J. Biol. Chem., 237, 3737-3741.
[Ferro 1976] Ferro, A.J.; Barrett, A.; Shapiro, S.K. Kinetic properties and the effect of substrate analogues on 5'-methylthioadenosine nucleosidase from Escherichia coli (1976), Biochim. Biophys. Acta, 438, 487-494.
[Duerre 1971] Duerre, J.A. S-Adenosylhomocysteine nucleosidase (Escherichia coli) (1971), Methods Enzymol., 17, 411-415.
[Wasternack 1985] Wasternack, C.; Guranowski, A.; Glund, K.; Tewes, A.; Walther, R. Subcellular localization of some purine-metabolizing enzymes in tomato (Lycopersicon esculentum) cells grown in suspension (1985), J. Plant Physiol., 120, 19-28.
[Cornell 1996a] Cornell, K.A.; Winter, R.W.; Tower, P.A.; Riscoe, M.K. Affinity purification of 5-methylthioadenosine kinase and 5-methylthioribose/S-adenosylhomocysteine nucleosidase from Klebsiella pneumoniae (1996), Biochem. J., 317, 285-290.
[Cornell 1996b] Cornell, K.A.; Swarts, W.E.; Barry, R.D.; Riscoe, M.K. Characterization of recombinant Escherichia coli 5'-methylthioadenosine/S-adenosylhomocysteine nucleosidase: Analysis of enzymatic activity and substrate specificity (1996), Biochem. Biophys. Res. Commun., 228, 724-732.
[Cornell 1998] Cornell, K.A.; Riscoe, M.K. Cloning and expression of Escherichia coli 5'-methylthioadenosine/S-adenosylhomocysteine nucleosidase: Identification of the pfs gene product (1998), Biochim. Biophys. Acta, 1396, 8-14.
[Cluss 2004] Cluss, R.G.; Silverman, D.A.; Stafford, T.R. Extracellular secretion of the Borrelia burgdorferi Oms28 porin and Bgp, a glycosaminoglycan binding protein (2004), Infect. Immun., 72, 6279-6286.
[Singh 2006] Singh, V.; Shi, W.; Almo, S.C.; Evans, G.B.; Furneaux, R.H.; Tyler, P.C.; Painter, G.F.; Lenz, D.H.; Mee, S.; Zheng, R.; Schramm, V.L. Structure and inhibition of a quorum sensing target from Streptococcus pneumoniae (2006), Biochemistry, 45, 12929-12941.
[Gutierrez 2009] Gutierrez, J.A.; Crowder, T.; Rinaldo-Matthis, A.; Ho, M.C.; Almo, S.C.; Schramm, V.L. Transition state analogs of 5'-methylthioadenosine nucleosidase disrupt quorum sensing (2009), Nat. Chem. Biol., 5, 251-257.
[Li 2011] Li, X.; Apel, D.; Gaynor, E.C.; Tanner, M.E. 5'-methylthioadenosine nucleosidase is implicated in playing a key role in a modified futalosine pathway for menaquinone biosynthesis in Campylobacter jejuni (2011), J. Biol. Chem., 286, 19392-19398.
[Gao 2013] Gao, Q.; Zheng, D.; Yuan, Z. Substrate preference of 5'-methylthioadenosine/S-adenosylhomocysteine nucleosidase in Burkholderia thailandensis (2013), FEMS Microbiol. Lett., 339, 110-116.
[Bao 2013] Bao, Y.; Li, Y.; Jiang, Q.; Zhao, L.; Xue, T.; Hu, B.; Sun, B. Methylthioadenosine/S-adenosylhomocysteine nucleosidase (Pfs) of Staphylococcus aureus is essential for the virulence independent of LuxS/AI-2 system (2013), Int. J. Med. Microbiol., 303, 190-200.
[Xu 2015] Xu, Y.; Quan, C.; Jin, X.; Jin, X.; Zhao, J.; Jin, L.; Kim, J.; Guo, J.; Fan, S.; Ha, N. Crystallization and preliminary X-ray diffraction analysis of the interaction of Aeromonas hydrophila MtaN-1 with S-adenosylhomocysteine (2015), Acta Crystallogr. Sect. F, 71, 393-396 .
[Silva 2015] Silva, A.J.; Parker, W.B.; Allan, P.W.; Ayala, J.C.; Benitez, J.A. Role of methylthioadenosine/S-adenosylhomocysteine nucleosidase in Vibrio cholerae cellular communication and biofilm development (2015), Biochem. Biophys. Res. Commun., 461, 65-69 .
[Thomas 2015] Thomas, K.; Cameron, S.A.; Almo, S.C.; Burgos, E.S.; Gulab, S.A.; Schramm, V.L. Active site and remote contributions to catalysis in methylthioadenosine nucleosidases (2015), Biochemistry, 54, 2520-2529 .
[Xu 2017] Xu, Y.; Wang, L.; Chen, J.; Zhao, J.; Fan, S.; Dong, Y.; Ha, N.C.; Quan, C. Structural and functional analyses of periplasmic 5-methylthioadenosine/S-adenosylhomocysteine nucleosidase from Aeromonas hydrophila (2017), Biochemistry, 56, 5347-5355 .
[Han 2017] Han, T.; Li, Y.; Shan, Q.; Liang, W.; Hao, W.; Li, Y.; Tan, X.; Gu, J. Characterization of S-adenosylhomocysteine/Methylthioadenosine nucleosidase on secretion of AI-2 and biofilm formation of Escherichia coli (2017), Microb. Pathog., 108, 78-84 .
[Namanja-Magliano 2016] Namanja-Magliano, H.A.; Stratton, C.F.; Schramm, V.L. Transition state structure and inhibition of Rv0091, a 5'-deoxyadenosine/5'-methylthioadenosine nucleosidase from Mycobacterium tuberculosis (2016), ACS Chem. Biol., 11, 1669-1676 .